OR2F1: pathway-derived functional interactions
Reactome functional interaction network. Organism: Homo sapiens.

- OR2F1 is functionally linked, without direction, to [same complex, shared input] GNAL, GNB1, GNG13.